Drug group: Teneligliptin
KEGG drug group DG01283

[Class]
* Antidiabetic agent
* DG02044  Hypoglycemic agent
* DG01601  DPP-4 inhibitor
* Metabolizing enzyme substrate
* DG01633  CYP3A/CYP3A4 substrate
* DG02913  CYP3A4 substrate
* DG03306  FMO substrate
* DG03191  FMO1 substrate
* DG02950  FMO3 substrate
* Metabolizing enzyme inhibitor
* DG01645  CYP2D6 inhibitor
* DG02852  CYP3A/CYP3A4 inhibitor
* DG01522  CYP3A4 inhibitor
* DG02951  FMO inhibitor

[Members]
* D08616  Teneligliptin (INN)
* D09756  Teneligliptin hydrobromide hydrate (JAN)  <JP>
* D11968  Teneligliptin hydrobromide (JAN)

[Comment]
* ATC code: A10BH08
